MNXR172998: non-specific serine/threonine protein kinase

Reaction: phosphorylated Myelin basic protein (MNXM1100263) + ADP (MNXM40333) = Myelin basic protein (MNXM1100264) + ATP (MNXM3)
Not balanced or not checked.
Compounds:
- phosphorylated Myelin basic protein (MNXM1100263; sabiorkM:31325)
- ADP (MNXM40333; chebi:456216), C10H12N5O10P2, charge -3, SMILES NC1=NC=NC2=C1N=CN2[C@@H]1O[C@H](COP(=O)([O-])OP(=O)([O-])[O-])[C@@H](O)[C@H]1O
- Myelin basic protein (MNXM1100264; sabiorkM:31326)
- ATP (MNXM3; chebi:30616), C10H12N5O13P3, charge -4, SMILES NC1=NC=NC2=C1N=CN2[C@@H]1O[C@H](COP(=O)([O-])OP(=O)([O-])OP(=O)([O-])[O-])[C@@H](O)[C@H]1O
EC numbers: 2.7.11.1 (non-specific serine/threonine protein kinase); 2.7.11.25 (mitogen-activated protein kinase kinase kinase)

The same reaction in each source database:
- SABIO-RK 15227: ATP + Myelin basic protein = ADP + phosphorylated Myelin basic protein
